Pathway: agmatine biosynthesis
Organism: Bacteroides fragilis (strain YCH46)

Class: Amine and polyamine biosynthesis

Sub-pathway: agmatine from L-arginine
Step 1 of 1: Biosynthetic arginine decarboxylase, gene speA (BF0239), UniProt Q64ZT8, EC 4.1.1.19
  L-arginine + H(+) = agmatine + CO2 [RHEA:17641]
  Cofactors: Mg(2+), pyridoxal 5'-phosphate
  Evidence for the pathway: by sequence model
